Fgf12 (MGI:MGI:109183)
GO-CAM causal activity model. Organism: Mus musculus.

Annotated activities:
- Fgf12 has heparin binding [sequence orthology: GO_REF:0000008]
- Fgf12 acts causally upstream of or within adult locomotory behavior [genetic interaction: PMID 17678857]
- Fgf12 acts causally upstream of or within not fibroblast growth factor receptor signaling pathway [sequence orthology: GO_REF:0000008]
- Fgf12 acts causally upstream of or within JNK cascade [sequence orthology: GO_REF:0000008]
- Fgf12 acts causally upstream of or within chemical synaptic transmission [genetic interaction: PMID 17678857]
- Fgf12 acts causally upstream of or within neuromuscular process [genetic interaction: PMID 17678857]
- Fgf12 acts causally upstream of or within positive regulation of sodium ion transport [genetic interaction: PMID 17678857]
- Fgf12 has not fibroblast growth factor receptor binding [sequence orthology: GO_REF:0000008]
- Fgf12 has protein binding; input Scn11a [physical interaction: PMID 11376006]
Other statements:
- Fgf12 (located in nucleus) [sequence orthology: GO_REF:0000008]